Caption: Model of human Th17 differentiation: IL‐1 signaling appears to cooperate with a pathway driven by TGF‐β+ IL‐6/IL‐21/IL‐23 to induce human Th17 cells, associated with expression of ROR‐c and Stat3. IL‐23 might promote differentiation of human Th17 cells to a pathogenic phenotype, which contribute to autoimmune pathology. Human Th17 cells, depending on the stage of development, might lose Th17 phenotype or be redirected to Th1 cells by IFN‐γ/IL‐27/IL‐12, Th2 cells by IL‐4, or Tregs by IL‐2.
Paper: Are Th17 Cells an Appropriate New Target in the Treatment of Rheumatoid Arthritis?. Hiroshi Kato, et al. Clin Transl Sci. 2010 Dec;3(6):319-326. PMC3057561, F1
Pathway figure: Human Th17 differentiation: IL‐1 signaling appears to cooperate with a pathway driven by TGF‐B+ IL‐6/IL‐21/IL‐23 to induce human Th17 cells, associated with expression of ROR‐c and Stat3
